MNXR205437: reaction in the MetaNetX namespace

Reaction: (S)-carnitine [side 1] + dihomo-gamma-linolenyl carnitine [side 2] = (S)-carnitine [side 2] + dihomo-gamma-linolenyl carnitine [side 1]
Mass and charge balanced. Transport between compartments.
Compounds:
- (S)-carnitine (MNXM1105736; chebi:11060), C7H15NO3, charge 0, SMILES C[N+](C)(C)C[C@@H](O)CC(=O)[O-]
- dihomo-gamma-linolenyl carnitine (MNXM1560595; vmhM:dlnlcgcrn), C27H47NO4, charge 0, SMILES CCCCC/C=C/C/C=C/C/C=C/CCCCCCC(=O)O[C@H](CC(=O)[O-])C[N+](C)(C)C

The same reaction in each source database:
- VMH HMR_2753: L-Carnitine [cytosol] + dihomo-gamma-linolenyl carnitine [mitochondrion] => L-Carnitine [mitochondrion] + dihomo-gamma-linolenyl carnitine [cytosol]
- VMH HMR_2888: L-Carnitine [cytosol] + dihomo-gamma-linolenyl carnitine [endoplasmic reticulum] => L-Carnitine [endoplasmic reticulum] + dihomo-gamma-linolenyl carnitine [cytosol]
